Pathway: heme O biosynthesis
Organism: Aromatoleum aromaticum (strain DSM 19018 / LMG 30748 / EbN1) (Azoarcus sp. (strain EbN1))

Class: Porphyrin-containing compound metabolism

Sub-pathway: heme O from protoheme
Step 1 of 1: Protoheme IX farnesyltransferase, gene ctaB (AZOSEA23960), UniProt Q5P2E3, EC 2.5.1.141
  heme b + (2E,6E)-farnesyl diphosphate + H2O = Fe(II)-heme o + diphosphate [RHEA:28070]
  Location: Cell inner membrane; Multi-pass membrane protein
  Function: Converts heme B (protoheme IX) to heme O by substitution of the vinyl group on carbon 2 of heme B porphyrin ring with a hydroxyethyl farnesyl side group.
  Evidence for the pathway: by sequence model
